CO2 transporter in Arabidopsis thaliana
Subsystem of OptFlux repository model AraGEM, a genome-scale metabolic model of Arabidopsis thaliana. It holds 1 reaction.

1. TCM17
   CO2_c [cytosol] ⇌ CO2_m [mitochondrion]